Kinase: DYRK2 (dual specificity tyrosine phosphorylation regulated kinase 2)
Species: Homo sapiens
Database: PhosphoSitePlus kinase-substrate dataset
Notation: residue and position, then seven residues on each side, with modifiable residues in lower case

Substrates (18):
- H3-3A (H3.3 histone A): T45 PHryrPGtVALrEIR in Histone (in vitro)
- PSMC4 (proteasome 26S subunit, ATPase 4): T25 LSVsRPQtGLsFLGP (in vivo and in vitro)
- CRMP1 (collapsin response mediator protein 1): S522 PAPsAKssPsKHQPP (in vitro)
- MAPT (microtubule associated protein tau): T212 tPGsRsRtPsLPtPP (in vitro)
- CARHSP1 (calcium regulated heat stable protein 1): S41 LRGNVVPsPLPtRRt (in vitro); S30 tPRsRERsPsPLRGN (in vitro); S32 RsRERsPsPLRGNVV (in vitro)
- SNAI1 (snail family transcriptional repressor 1): S104 GkGsQPPsPPsPAPs (in vitro)
- EIF4EBP1 (eukaryotic translation initiation factor 4E binding protein 1): S65 FLMECrNsPVtktPP in eIF_4EBP (in vitro); S101 sQSHLRNsPEDKRAG in eIF_4EBP (in vitro)
- HSF1 (heat shock transcription factor 1): S363 DtEGRPPsPPPtstP in Vert_HS_TF (in vitro); S307 EPPsPPQsPRVEEAs in Vert_HS_TF (in vitro); S320 AsPGRPssVDtLLsP in Vert_HS_TF (in vivo and in vitro); S326 ssVDtLLsPTALIDs in Vert_HS_TF (in vivo and in vitro); T323 GRPssVDtLLsPTAL in Vert_HS_TF (in vitro)
- SIAH2 (siah E3 ubiquitin protein ligase 2): S68 GGGAGPVsPQHHELT (in vivo); T119 PTCRGALtPSIRNLA (in vivo); T26 PPPQPQHtPsPAAPP (in vivo); S16 PsANkPCsKQPPPQP (in vivo); S28 PQPQHtPsPAAPPAA (in vivo and in vitro)
- TP53 (tumor protein p53): S46 AMDDLMLsPDDIEQW in TAD2 (in vivo and in vitro)
- DPYSL2 (dihydropyrimidinase like 2): S522 PAssAktsPAkQQAP (in vitro)
- KATNA1 (katanin catalytic subunit A1): S42 QMNKYLYsVkDTYLQ (in vitro); S109 VPVERRPsPGPRKRQ (in vitro); T133 HGNRPSTtVRVHRSS (in vitro)
- DYRK2 (dual specificity tyrosine phosphorylation regulated kinase 2): S483 SVKRITEstGAItsI (in vitro); T484 VKRITEstGAItsIS (in vitro); T32 SNKRTVLttQPNGLT (in vitro); T488 TEstGAItsISKLPP (in vitro); T82 KVKATPMtPEQAMKQ (in vitro); Y309 EHQRVYTyIQSRFYR in Pkinase (in vitro); S497 ISKLPPPsssAsKLR (in vitro); T33 NKRTVLttQPNGLTT (in vitro); S489 EstGAItsISKLPPP (in vitro)
- TBK1 (TANK binding kinase 1): S527 QDIDSRLsPGGSLAD in TBK1_CCD1 (in vivo)
- NOTCH1 (notch receptor 1): T2511 VPEHPFLtPsPEsPD (in vivo and in vitro)
- DPYSL3 (dihydropyrimidinase like 3): S522 PAGsArGsPtRPNPP (in vitro)
- CDC25A (cell division cycle 25A): S283 PErsQEEsPPGSTKr in M-inducer_phosp (in vivo and in vitro); S321 QSLSLAssPKGTIEN in M-inducer_phosp (in vivo and in vitro); S107 NPMRRIHsLPQkLLG in M-inducer_phosp (in vivo and in vitro); S18 RRLLFACsPPPASQP (in vivo and in vitro); S88 DsGFCLDsPGPLDSK in M-inducer_phosp (in vivo); S320 HQSLSLAssPKGTIE in M-inducer_phosp (in vivo and in vitro); S156 KkPVRPVsRGCLHSH in M-inducer_phosp (in vivo and in vitro); S185 sAPARMLsSNERDSS in M-inducer_phosp (in vivo and in vitro)
- DCX (doublecortin): S306 GPMRRSKsPADSANG (in vivo)
